MNXR109814: threo-3-hydroxy-L-aspartate ammonia-lyase

Reaction: oxaloacetate (MNXM46) + NH4(+) (MNXM729302) = (3S)-3-hydroxy-L-aspartate (MNXM4918)
Mass and charge balanced.
EC numbers: 4.3.1.16 (threo-3-hydroxy-L-aspartate ammonia-lyase)

The same reaction in each source database:
- KEGG R05758 (threo-3-hydroxy-L-aspartate ammonia-lyase): threo-3-Hydroxy-L-aspartate <=> Oxaloacetate + Ammonia
- MetaCyc 4.3.1.16-RXN: (3S)-3-hydroxy-L-aspartate = oxaloacetate + ammonium
- Rhea 12424: (3S)-3-hydroxy-L-aspartate = oxaloacetate + NH4(+)
- SABIO-RK 5351: threo-3-Hydroxy-L-aspartate = NH3 + Oxaloacetate
- ModelSEED rxn04011 (threo-3-hydroxy-L-aspartate ammonia-lyase; L-threo-3-hydroxyaspartate dehydratase; R05758; threo-3-hydroxy-L-aspartate ammonia-lyase (oxaloacetate-forming); threo-3-hydroxyaspartate ammonia-lyase): L-threo-3-Hydroxyaspartate = NH3 + Oxaloacetate
- ModelSEED rxn46084: L-threo-3-Hydroxyaspartate = Oxaloacetate + NH4+
